Organism: Pediococcus pentosaceus (strain ATCC 25745 / CCUG 21536 / LMG 10740 / 183-1w)

Sub-pathway: D-ribose 5-phosphate from beta-D-ribopyranose
Step 1 of 2: D-ribose pyranase, gene rbsD (PEPE_1698), UniProt Q03DK3, EC 5.4.99.62
  beta-D-ribopyranose = beta-D-ribofuranose [RHEA:25432]
  Location: Cytoplasm
  Evidence for the pathway: by sequence model

Pathway: D-ribose degradation (carbohydrate metabolism) in Pediococcus pentosaceus (strain ATCC 25745 / CCUG 21536 / LMG 10740 / 183-1w).
